UBR1 (ubiquitin protein ligase E3 component n-recognin 1)
Signalling relations curated in SPIKE. Organism: Homo sapiens.

Upstream: ATM regulates (effect not stated) UBR1 by phosphorylation [Matsuoka 2007, PMID 17525332]
Interacts with: BTBD2 (IP) [PMID 16169070]; DNAJB11 (IP) [PMID 16169070]; DLEU1 (IP) [PMID 16169070]; COXFA4L2 (Y2H) [PMID 16169070]; SERPINB9 (IP) [PMID 16169070]; ARL4D (IP) [PMID 16169070]; PTPRS (IP) [PMID 16169070]; ANXA3 (IP) [PMID 16169070]; RECQL4 (IP) [PMID 20096650]; LAMA4 (IP) [PMID 16169070]; ARL3 (IP) [PMID 16169070]; FTH1 (IP) [PMID 16169070]; CDC42 (IP) [PMID 16169070]; TP53I3 (IP) [PMID 16169070]; UBE2B (IP) [PMID 16169070]; ARL15 (IP) [PMID 16169070]; TAC3 (IP) [PMID 16169070]